AT5G03510 regulon
Arabidopsis thaliana, AGRIS AtRegNet

Regulator gene: C2H2-type zinc finger family protein

Targets (1):
- MYB46 (AT5G12870), myb domain protein 46: direct, Taylor-Teeples et al. 2014, PMID 25533953
